MNXR95602: 1-acylglycerol-3-phosphate O-acyltransferase 1

Reaction: Phosphatidate(2-) (MNXM162299) + CoA (MNXM727276) = Lysophosphatidic acid (MNXM163842) + Rtotalcoa c (MNXM4801)
Not balanced or not checked.
Compounds:
- Phosphatidate(2-) (MNXM162299; biggM:pa_cho)
- CoA (MNXM727276; chebi:57287), C21H32N7O16P3S, charge -4, SMILES CC(C)(COP(=O)([O-])OP(=O)([O-])OC[C@H]1O[C@@H](N2C=NC3=C2N=CN=C3N)[C@H](O)[C@@H]1OP(=O)([O-])[O-])[C@@H](O)C(=O)NCCC(=O)NCCS
- Lysophosphatidic acid (MNXM163842; biggM:alpa_cho)
- Rtotalcoa c (MNXM4801; biggM:Rtotalcoa), C22H31N7O17P3S*, charge -4, SMILES [*]C(=O)SCCNC(=O)CCNC(=O)[C@H](O)C(C)(C)COP(=O)([O-])OP(=O)([O-])OC[C@H]1O[C@@H](N2C=NC3=C2N=CN=C3N)[C@H](O)[C@@H]1OP(=O)([O-])[O-]

The same reaction in each source database:
- BiGG AGPAT1_cho (1-acylglycerol-3-phosphate O-acyltransferase 1): Coenzyme A + Phosphatidate(2-) = Rtotal2coa c + Lysophosphatidic acid
